Amino acid exporters

Organism: Bacillus subtilis 168
Source: SubtiWiki functional category

Genes and their functions:
- aexA (BSU_05160): export of toxic/ growth-inhibiting amino acids
   product: amino acid exporter A
   reaction: export of asparagine [PMID 38193659]; export of L-alanine [PMID 38470260]; export of ß-alanine [PMID 38470260]; export of serine [PMID 38470260]; export of glycine [PMID 38470260]
   localization: cell membrane (according to UniProt)
- azlC (BSU_26710): export of amino acids
   product: component of amino acid exporter (with azlD)
   reaction: export of some branched-chain amino acids, histidine, and asparagine as well as 2,3-diaminopropionic acid (in complex with azlD) [PMID 38470260, 36377869, 38193659]
   localization: cell membrane (according to Swiss-Prot)
- azlD (BSU_26700): export of amino acids
   product: component of amino acid exporter (with azlC)
   reaction: export of some branched-chain amino acids, histidine, and asparagine as well as 2,3-diaminopropionic acid (in complex with azlD) [PMID 38470260, 36377869, 38193659]
   localization: cell membrane (according to Swiss-Prot)

Parent categories: Cellular processes > Transporters > Transporters/ other
